Glycogen biosynthesis in Oryctolagus cuniculus (Rabbit)

Class: Glycan biosynthesis

Member: Glycogenin-1, gene GYG1, UniProt P13280, EC 2.4.1.186
  L-tyrosyl-[glycogenin] + UDP-alpha-D-glucose => alpha-D-glucosyl-L-tyrosyl-[glycogenin] + UDP + H(+) [RHEA:23360] PMID:10049511, PMID:1281472, PMID:15849187, PMID:22128147, PMID:22226635, PMID:2526735, PMID:7771798, PMID:8143846
  [1,4-alpha-D-glucosyl](n)-L-tyrosyl-[glycogenin] + UDP-alpha-D-glucose => [1,4-alpha-D-glucosyl](n+1)-L-tyrosyl-[glycogenin] + UDP + H(+) [RHEA:56560] PMID:10049511, PMID:1281472, PMID:15849187, PMID:22128147, PMID:22226635, PMID:2526735, PMID:7771798, PMID:8143846
  Cofactors: Mn(2+)
  Location: Cytoplasm. Nucleus
  Evidence for the pathway: experimental (PMID:1281472, PMID:15849187, PMID:2526735)
Member: Glycogen [starch] synthase, muscle, gene GYS1, UniProt P13834, EC 2.4.1.11
  [(1->4)-alpha-D-glucosyl](n) + UDP-alpha-D-glucose => [(1->4)-alpha-D-glucosyl](n+1) + UDP + H(+) [RHEA:18549] PMID:14593110, PMID:16275910
  Regulation: Allosteric activation by glucose-6-phosphate. Phosphorylation reduces the activity towards UDP-glucose. When in the non-phosphorylated state, glycogen synthase does not require glucose-6-phosphate as an allosteric activator; when phosphorylated it does.
  Evidence for the pathway: experimental (PMID:14593110, PMID:16275910)
